Plant hormones and heavy metals responses
Interactions between plant hormones and heavy metals responses. Lauro Bücker-Neto, et al. Genet Mol Biol. 2017 Apr;40(1 Suppl 1):373-386. PMC5452142, F1

. Schematic representation showing some interactions between the plant hormones abscisic acid (A), auxin (B), brassinosteroids (C) and ethylene (D) under heavy metal exposure. (A) Cd, Cu, Hg, Ni, Pb and Zn treatments increase endogenous levels of ABA. Under As stress, NCED2 and NCED3 (ABA biosynthesis genes) are up-regulated. Vanadium (V) is also shown to trigger the expression of genes associated with ABA signaling and biosynthesis. The genes PYL, PP2C and SnRK2 that are putatively involved in ABA signal transduction were identified under Cu and Zn exposure. (B) Under B starvation PIN1 changes auxin distribution and possibly inhibits root elongation. Cd induces NO accumulation, which represses auxin transport and reduces root meristem size. NO is also involved in the auxin signaling pathway in response to Cu exposure. Under Cd stress, an auxin conjugate (IAA-Asp) modulates catalase and peroxidase activity and decreases hydrogen peroxide concentration. In the same condition, auxin (NAA) increases hemicellulose 1 content and more Cd is fixed in the roots. (C) BRs induce SOD, CAT and POD activities, protecting plants against heavy metal toxicity. (D) ACS and ACO expression leads to higher production of ethylene. ACS2 and ACS6 are regulated by MPK3/MPK6 at transcriptional and translational levels. MPK3 and MPK6 phosphorylate the transcription factor WRKY33, which in turn regulates ACS2 and ACS6 gene expression. The WRKY33 protein also binds directly to ACS2 and ACS6 promoters. EIN2 is an important component of the ethylene signaling pathway and acts as a transducer of stress response. Lead treatment increased the transcript levels of EIN2 in Arabidopsis seedlings under heavy metal exposure. It has been suggested that EIN2 regulates AtPDR12, an ABC membrane-transporter that excludes Pb and Pb-containing toxic compounds from the cytoplasm. Dashed black line indicates possible regulation. Arrows and T-bars represent positive and negative regulation, respectively. Green arrows indicate increased levels. As, arsenic; B, boron; Cd, cadmium; Cr, chromium; Cu, copper; Hg, mercury; Ni, nickel; Pb, lead; Zn, zinc; V, vanadium; FT's, transcription factors; NO, nitric oxide; BRs, brassinosteroids; SOD, superoxide; CAT, catalase; POD, peroxidase; ACS, ACC synthetase; ACO, ACC oxidase.
